ZNF429 (Homo sapiens): relations recorded in Comparative Toxicogenomics Database

ZNF429 is affected by (-)-epigallocatechin 3-gallate [PMID 22079256]; Arsenic [PMID 25304211]; Arsenic Trioxide [PMID 20458559]; Lactic Acid [PMID 30851411]; benzo[a]pyrene [PMID 27901495]; copper(II) sulfate [PMID 19549813]; methylisothiazolinone [PMID 31629900]; potassium chromate [PMID 22079256]; sulforaphane; sunitinib [PMID 31533062]; valproic acid [PMID 29154799].